MNXR114566: kanamycin-C:oxygen 6'-oxidoreductase

Reaction: 6'-Oxokanamycin C (MNXM164364) + 4 H(+) (MNXM1) + H2O2 (MNXM732620) = kanamycin C (MNXM58922) + O2 (MNXM735438)
Mass and charge balanced.
Compounds:
- 6'-Oxokanamycin C (MNXM164364; chebi:182400), C18H34N4O11, charge 0, SMILES N[C@@H]1[C@@H](O)[C@@H](O[C@@H]2[C@@H](O)[C@H](O[C@H]3O[C@H](C=O)[C@@H](O)[C@H](O)[C@H]3N)[C@@H](N)C[C@H]2N)O[C@H](CO)[C@H]1O
- H(+) (MNXM1; mnx:PROTON), H, charge 1, SMILES [H+]
- H2O2 (MNXM732620; chebi:16240), H2O2, charge 0, SMILES [H]OO[H]
- kanamycin C (MNXM58922; chebi:72755), C18H40N4O11, charge 4, SMILES [NH3+][C@@H]1[C@@H](O)[C@@H](O[C@@H]2[C@@H](O)[C@H](O[C@H]3O[C@H](CO)[C@@H](O)[C@H](O)[C@H]3[NH3+])[C@@H]([NH3+])C[C@H]2[NH3+])O[C@H](CO)[C@H]1O
- O2 (MNXM735438; chebi:15379), O2, charge 0, SMILES O=O
EC numbers: 1.1.3.-

The same reaction in each source database:
- KEGG R11268 (kanamycin-C:oxygen 6'-oxidoreductase): Kanamycin C + Oxygen <=> 6'-Oxokanamycin C + Hydrogen peroxide
